MNXR123565: cis-methoxy-C59-meroacyl-[acp] synthetase

Reaction: a cis-methoxy-C59-meroacyl-[acp] + ATP + H2O = a cis-methoxy-C59-meroacyl-adenylate + diphosphate + a soluble [acyl-carrier protein]
Mass and charge balanced.
Compounds:
- a cis-methoxy-C59-meroacyl-[acp] (MNXM10978; metacycM:cis-19-CP-37-Mex-38-Me-C59-ACPs), C73H139N3O10PS*2, charge -1, SMILES [*]N[C@@H](COP(=O)([O-])OCC(C)(C)[C@@H](O)C(=O)NCCC(=O)NCCSC(=O)CCCCCCCCCCCCCCCCC[C@@H]1C[C@@H]1CCCCCCCCCCCCCCCCC(OC)C(C)CCCCCCCCCCCCCCCCCC)C([*])=O
- ATP (MNXM3; chebi:30616), C10H12N5O13P3, charge -4, SMILES NC1=NC=NC2=C1N=CN2[C@@H]1O[C@H](COP(=O)([O-])OP(=O)([O-])OP(=O)([O-])[O-])[C@@H](O)[C@H]1O
- H2O (WATER; mnx:WATER), H2O, charge 0, SMILES [H]O[H]
- a cis-methoxy-C59-meroacyl-adenylate (MNXM11196; metacycM:CPD1G-204), C69H127N5O9P, charge -1, SMILES CCCCCCCCCCCCCCCCCCC(C)C(CCCCCCCCCCCCCCCCC1CC1CCCCCCCCCCCCCCCCCC(=O)OP(=O)([O-])OC[C@H]1O[C@@H](N2C=NC3=C(N)N=CN=C32)[C@H](O)[C@@H]1O)OC
- diphosphate (MNXM11; chebi:33019), HO7P2, charge -3, SMILES [H]OP(=O)([O-])OP(=O)([O-])[O-]
- a soluble [acyl-carrier protein] (MNXM740695; metacycM:ACP), C14H25N3O8PS*2, charge -1, SMILES [*]N[C@@H](COP(=O)([O-])OCC(C)(C)[C@@H](O)C(=O)NCCC(=O)NCCS)C([*])=O
EC numbers: 6.2.1

The same reaction in each source database:
- MetaCyc RXN1G-4140 (cis-methoxy-C59-meroacyl-[acp] synthetase): a cis-methoxy-C59-meroacyl-[acp] + ATP + H2O => a cis-methoxy-C59-meroacyl-adenylate + diphosphate + a soluble [acyl-carrier protein]
